Automatic matches of the figure's words to Homo sapiens gene names (unchecked): SON, SNAR-E, TAM, SYP

Caption: Complexin 2 in green box was mapped onto the synaptic vesicle cycle pathway (04721) generated by KEGG PATHWAY (Organism: Danio rerio). Solid arrows represent molecular interactions or relations whereas dashed arrows represent indirect links or unknown reactions.
Paper: Orthosiphon stamineus Proteins Alleviate Pentylenetetrazol-Induced Seizures in Zebrafish. Yin-Sir Chung, et al. Biomedicines. 2020 Jul;8(7):191. PMC7400404, F11
Pathway figure: Complexin 2 in green box was mapped onto the synaptic vesicle cycle pathway (04721) generated by KEGG PATHWAY (Organism: Danio rerio)
